(R)-Lactate
KEGG compound C00256
Also called: D-Lactate; D-Lactic acid; D-2-Hydroxypropanoic acid; D-2-Hydroxypropionic acid

Properties:
  Formula: C3H6O3
  Exact mass: 90.0317
  Mol weight: 90.08

Reactions:
  (R)-Lactate + 2 Ferricytochrome c <=> Pyruvate + 2 Ferrocytochrome c + 2 H+ (R00197, EC 1.1.2.4)
  (R)-Lactate + 2 Ferricytochrome c-553 <=> Pyruvate + 2 Ferrocytochrome c-553 + 2 H+ (R00198, EC 1.1.2.5)
  (R)-Lactate + Acceptor <=> Pyruvate + Reduced acceptor (R00297, EC 1.1.99.6)
  (R)-Lactate + NAD+ <=> Pyruvate + NADH + H+ (R00704, EC 1.1.1.28)
  (R)-2-O-Sulfolactate + H2O <=> (R)-Lactate + Sulfate (R01448, EC 3.1.6.17)
  (S)-Lactate <=> (R)-Lactate (R01450, EC 5.1.2.1)
  (R)-Lactaldehyde + NAD+ + H2O <=> (R)-Lactate + NADH + H+ (R01735, EC 1.2.1.23)
  (R)-S-Lactoylglutathione + H2O <=> Glutathione + (R)-Lactate (R01736, EC 3.1.2.6)
  (R)-Lactate + N-Acetyl-D-glucosamine 6-phosphate <=> N-Acetylmuramic acid 6-phosphate + H2O (R08555, EC 4.2.1.126)
  D-Alanine + (R)-Lactate + ATP <=> D-Alanyl-(R)-lactate + ADP + Orthophosphate (R09588, EC 6.1.2.1)
  (R)-Lactate <=> Methylglyoxal + H2O (R09796, EC 4.2.1.130)
  (R)-Lactate + Quinone <=> Pyruvate + Hydroquinone (R11591, EC 1.1.5.12)
  Pyruvate + (R)-2-Hydroxyglutarate <=> (R)-Lactate + 2-Oxoglutarate (R11593, EC 1.1.99.40)
  (R)-Lactate + 2 NAD+ + 2 Reduced ferredoxin <=> Pyruvate + 2 NADH + 2 Oxidized ferredoxin (R13049, EC 1.1.1.436)

Pathways:
  Pyruvate metabolism (map00620)
  Metabolic pathways (map01100)
  Microbial metabolism in diverse environments (map01120)
  Vancomycin resistance (map01502)

Cross-references:
  CAS: 10326-41-7
  PubChem: 3555
  ChEBI: 16004 42111
  KNApSAcK: C00019549
  PDB-CCD: LAC[PDBj]
  J-GLOBAL: J9.141C
